Relations of Homo sapiens ATP4A in HumanCyc, through Pathway Commons
The pairs below are inferred automatically from reactions and complexes. Any citations are for those, not for the pair itself.

ATP4A catalyses a step that follows the step catalysed by SLC24A1 [PMID 1656976, 2160952, 8045293, 9478004, 9856482, 10662833 and 5 more].
ATP4A catalyses a step that precedes the step catalysed by SLC24A1 [PMID 1656976, 2160952, 8045293, 9478004, 9856482, 10662833 and 5 more].
ATP4A controls transport of the chemical potassium(1+) [PMID 1656976, 2160952, 7900835, 8045293, 18536934].
ATP4A is in a complex with ATP4B [PMID 14681455, 17255364, 19064992].